A mathematical model (Saccharomyces cerevisiae)

46. alpha,alpha-trehalose-phosphate synthase (UDP-forming): aldehydo-D-glucose 6-phosphate [intracellular] + UDP-D-glucose [intracellular] <=> alpha,alpha-trehalose 6-phosphate [intracellular] + H+ [intracellular] + UDP [intracellular]
   modifiers: UDP-D-glucose [intracellular], aldehydo-D-glucose 6-phosphate [intracellular], alpha,alpha-trehalose 6-phosphate [intracellular], H+ [intracellular], UDP [intracellular]
   rate = intracellular * function_46(Vmax_r_0213, kms_s_0410r_0213, kms_s_1415r_0213, s_0410, s_1415, s_0419, s_0763_b, s_1411, Keq_r_0213, kmp_s_0419r_0213, kmp_s_0763_br_0213, kmp_s_1411r_0213, s_1415, kmI_s_1415rm_0213, intracellular)
   with Vmax_r_0213 = 0.174824, kms_s_0410r_0213 = 0.549, kms_s_1415r_0213 = 0.549, Keq_r_0213 = 0.6039, kmp_s_0419r_0213 = 0.549, kmp_s_0763_br_0213 = 0.549, kmp_s_1411r_0213 = 0.549, kmI_s_1415rm_0213 = 6
   GENE_ASSOCIATION:(YBR126C and YML100W and YMR261C)
47. anthranilate phosphoribosyltransferase: 5-O-phosphono-alpha-D-ribofuranosyl diphosphate [intracellular] + anthranilate [intracellular] <=> diphosphate [intracellular] + N-(5-phospho-beta-D-ribosyl)anthranilate [intracellular]
   modifiers: 5-O-phosphono-alpha-D-ribofuranosyl diphosphate [intracellular], anthranilate [intracellular], diphosphate [intracellular], N-(5-phospho-beta-D-ribosyl)anthranilate [intracellular]
   rate = intracellular * function_47(Keq_r_0220, Vmax_r_0220, intracellular, kmp_s_0605r_0220, kmp_s_1066r_0220, kms_s_0331r_0220, kms_s_0439r_0220, s_0331, s_0439, s_0605, s_1066)
   with Keq_r_0220 = 1.1, Vmax_r_0220 = 0.11935, kmp_s_0605r_0220 = 0.549, kmp_s_1066r_0220 = 0.549, kms_s_0331r_0220 = 0.549, kms_s_0439r_0220 = 0.549
   GENE_ASSOCIATION:YDR354W
48. anthranilate synthase: chorismate(2-) [intracellular] + L-glutamine [intracellular] <=> anthranilate [intracellular] + H+ [intracellular] + L-glutamate [intracellular] + pyruvate [intracellular]
   modifiers: anthranilate [intracellular], chorismate(2-) [intracellular], H+ [intracellular], L-glutamate [intracellular], L-glutamine [intracellular], pyruvate [intracellular]
   rate = intracellular * function_48(Keq_r_0221, Vmax_r_0221, intracellular, kmp_s_0439r_0221, kmp_s_0763_br_0221, kmp_s_0899r_0221, kmp_s_1277r_0221, kms_s_0500r_0221, kms_s_0907r_0221, s_0439, s_0500, s_0763_b, s_0899, s_0907, s_1277)
   with Keq_r_0221 = 0.0365906, Vmax_r_0221 = 0.323947, kmp_s_0439r_0221 = 0.549, kmp_s_0763_br_0221 = 0.549, kmp_s_0899r_0221 = 0.549, kmp_s_1277r_0221 = 0.0605905, kms_s_0500r_0221 = 0.549, kms_s_0907r_0221 = 0.549
   GENE_ASSOCIATION:(YER090W and YKL211C)
49. argininosuccinate lyase: (N(omega)-L-arginino)succinic acid [intracellular] <=> fumarate(2-) [intracellular] + L-arginine [intracellular]
   modifiers: (N(omega)-L-arginino)succinic acid [intracellular], fumarate(2-) [intracellular], L-arginine [intracellular]
   rate = intracellular * function_49(Keq_r_0225, Vmax_r_0225, intracellular, kmp_s_0692r_0225, kmp_s_0873r_0225, kms_s_0017r_0225, s_0017, s_0692, s_0873)
   with Keq_r_0225 = 0.6039, Vmax_r_0225 = 0.414697, kmp_s_0692r_0225 = 0.549, kmp_s_0873r_0225 = 0.549, kms_s_0017r_0225 = 0.549
   GENE_ASSOCIATION:YHR018C
50. argininosuccinate synthase: ATP [intracellular] + L-aspartate [intracellular] + L-citrulline [intracellular] <=> (N(omega)-L-arginino)succinic acid [intracellular] + AMP [intracellular] + diphosphate [intracellular] + H+ [intracellular]
   modifiers: (N(omega)-L-arginino)succinic acid [intracellular], AMP [intracellular], ATP [intracellular], diphosphate [intracellular], H+ [intracellular], L-aspartate [intracellular], L-citrulline [intracellular]
   rate = intracellular * function_50(Keq_r_0226, Vmax_r_0226, intracellular, kmp_s_0017r_0226, kmp_s_0434r_0226, kmp_s_0605r_0226, kmp_s_0763_br_0226, kms_s_0446r_0226, kms_s_0881r_0226, kms_s_0887r_0226, s_0017, s_0434, s_0446, s_0605, s_0763_b, s_0881, s_0887)
   with Keq_r_0226 = 0.696513, Vmax_r_0226 = 1.90762, kmp_s_0017r_0226 = 0.549, kmp_s_0434r_0226 = 1.25956, kmp_s_0605r_0226 = 0.549, kmp_s_0763_br_0226 = 0.549, kms_s_0446r_0226 = 1.09208, kms_s_0881r_0226 = 0.549, kms_s_0887r_0226 = 0.549
   GENE_ASSOCIATION:YOL058W
51. asparagine synthase (glutamine-hydrolysing): ATP [intracellular] + L-aspartate [intracellular] + L-glutamine [intracellular] + water [intracellular] <=> AMP [intracellular] + diphosphate [intracellular] + H+ [intracellular] + L-asparagine [intracellular] + L-glutamate [intracellular]
   modifiers: AMP [intracellular], ATP [intracellular], diphosphate [intracellular], H+ [intracellular], L-asparagine [intracellular], L-aspartate [intracellular], L-glutamate [intracellular], L-glutamine [intracellular], water [intracellular]
   rate = intracellular * function_51(Keq_r_0229, Vmax_r_0229, intracellular, kmp_s_0434r_0229, kmp_s_0605r_0229, kmp_s_0763_br_0229, kmp_s_0877r_0229, kmp_s_0899r_0229, kms_s_0446r_0229, kms_s_0881r_0229, kms_s_0907r_0229, kms_s_1434_br_0229, s_0434, s_0446, s_0605, s_0763_b, s_0877, s_0881, s_0899, s_0907, s_1434_b)
   with Keq_r_0229 = 0.696513, Vmax_r_0229 = 4.92183, kmp_s_0434r_0229 = 1.25956, kmp_s_0605r_0229 = 0.549, kmp_s_0763_br_0229 = 0.549, kmp_s_0877r_0229 = 0.549, kmp_s_0899r_0229 = 0.549, kms_s_0446r_0229 = 1.09208, kms_s_0881r_0229 = 0.549, kms_s_0907r_0229 = 0.549, kms_s_1434_br_0229 = 0.549
   GENE_ASSOCIATION:(YGR124W or YPR145W)
52. aspartate carbamoyltransferase: carbamoyl phosphate [intracellular] + L-aspartate [intracellular] <=> H+ [intracellular] + N-carbamoyl-L-aspartate [intracellular] + phosphate [intracellular]
   modifiers: carbamoyl phosphate [intracellular], H+ [intracellular], L-aspartate [intracellular], N-carbamoyl-L-aspartate [intracellular], phosphate [intracellular]
   rate = intracellular * function_52(Keq_r_0232, Vmax_r_0232, intracellular, kmp_s_0763_br_0232, kmp_s_1073r_0232, kmp_s_1207r_0232, kms_s_0469r_0232, kms_s_0881r_0232, s_0469, s_0763_b, s_0881, s_1073, s_1207)
   with Keq_r_0232 = 0.6039, Vmax_r_0232 = 0.826427, kmp_s_0763_br_0232 = 0.549, kmp_s_1073r_0232 = 0.549, kmp_s_1207r_0232 = 0.549, kms_s_0469r_0232 = 0.549, kms_s_0881r_0232 = 0.549
   GENE_ASSOCIATION:YJL130C
53. aspartate kinase: ATP [intracellular] + L-aspartate [intracellular] <=> 4-phospho-L-aspartate [intracellular] + ADP [intracellular]
   modifiers: 4-phospho-L-aspartate [intracellular], ADP [intracellular], ATP [intracellular], L-aspartate [intracellular]
   rate = intracellular * function_53(Keq_r_0233, Vmax_r_0233, intracellular, kmp_s_0301r_0233, kmp_s_0400r_0233, kms_s_0446r_0233, kms_s_0881r_0233, s_0301, s_0400, s_0446, s_0881)
   with Keq_r_0233 = 1.73154, Vmax_r_0233 = 6.2447, kmp_s_0301r_0233 = 0.549, kmp_s_0400r_0233 = 1.71907, kms_s_0446r_0233 = 1.09208, kms_s_0881r_0233 = 0.549
   GENE_ASSOCIATION:YER052C
54. aspartate transaminase: L-glutamate [intracellular] + oxaloacetate(2-) [intracellular] <=> 2-oxoglutarate [intracellular] + L-aspartate [intracellular]
   modifiers: 2-oxoglutarate [intracellular], L-aspartate [intracellular], L-glutamate [intracellular], oxaloacetate(2-) [intracellular]
   rate = intracellular * function_54(Keq_r_0235, Vmax_r_0235, intracellular, kmp_s_0185r_0235, kmp_s_0881r_0235, kms_s_0899r_0235, kms_s_1156r_0235, s_0185, s_0881, s_0899, s_1156)
   with Keq_r_0235 = 1.1, Vmax_r_0235 = 9.856, kmp_s_0185r_0235 = 0.549, kmp_s_0881r_0235 = 0.549, kms_s_0899r_0235 = 0.549, kms_s_1156r_0235 = 0.549
   GENE_ASSOCIATION:YLR027C or YKL106W or YLR027C
55. aspartate-semialdehyde dehydrogenase: 4-phospho-L-aspartate [intracellular] + H+ [intracellular] + NADPH [intracellular] <=> L-aspartate 4-semialdehyde [intracellular] + NADP(+) [intracellular] + phosphate [intracellular]
   modifiers: 4-phospho-L-aspartate [intracellular], H+ [intracellular], L-aspartate 4-semialdehyde [intracellular], NADP(+) [intracellular], NADPH [intracellular], phosphate [intracellular]
   rate = intracellular * function_55(Keq_r_0238, Vmax_r_0238, intracellular, kmp_s_0886r_0238, kmp_s_1091r_0238, kmp_s_1207r_0238, kms_s_0301r_0238, kms_s_0763_br_0238, kms_s_1096r_0238, s_0301, s_0763_b, s_0886, s_1091, s_1096, s_1207)
   with Keq_r_0238 = 1.1, Vmax_r_0238 = 13.3815, kmp_s_0886r_0238 = 0.549, kmp_s_1091r_0238 = 0.549, kmp_s_1207r_0238 = 0.549, kms_s_0301r_0238 = 0.549, kms_s_0763_br_0238 = 0.549, kms_s_1096r_0238 = 0.549
   GENE_ASSOCIATION:YDR158W
56. ATP phosphoribosyltransferase: 5-O-phosphono-alpha-D-ribofuranosyl diphosphate [intracellular] + ATP [intracellular] <=> 5-phosphoribosyl-ATP [intracellular] + diphosphate [intracellular]
   modifiers: 5-O-phosphono-alpha-D-ribofuranosyl diphosphate [intracellular], 5-phosphoribosyl-ATP [intracellular], ATP [intracellular], diphosphate [intracellular]
   rate = intracellular * function_56(Keq_r_0245, Vmax_r_0245, intracellular, kmp_s_0334r_0245, kmp_s_0605r_0245, kms_s_0331r_0245, kms_s_0446r_0245, s_0331, s_0334, s_0446, s_0605)
   with Keq_r_0245 = 0.552981, Vmax_r_0245 = 0.32109, kmp_s_0334r_0245 = 0.549, kmp_s_0605r_0245 = 0.549, kms_s_0331r_0245 = 0.549, kms_s_0446r_0245 = 1.09208
   GENE_ASSOCIATION:YER055C
57. ATP synthase: ADP [intracellular] + 3 H+ [intracellular] + phosphate [intracellular] <=> ATP [intracellular] + 2 H+ [intracellular] + water [intracellular]
   modifiers: ADP [intracellular], ATP [intracellular], H+ [intracellular], phosphate [intracellular], water [intracellular]
   rate = intracellular * function_57(Keq_r_0246, Vmax_r_0246, intracellular, kmp_s_0446r_0246, kmp_s_0763_br_0246, kmp_s_1434_br_0246, kms_s_0400r_0246, kms_s_0763_br_0246, kms_s_1207r_0246, s_0400, s_0446, s_0763_b, s_1207, s_1434_b)
   with Keq_r_0246 = 3.47564, Vmax_r_0246 = 76.0041, kmp_s_0446r_0246 = 1.09208, kmp_s_0763_br_0246 = 0.549, kmp_s_1434_br_0246 = 0.549, kms_s_0400r_0246 = 1.71907, kms_s_0763_br_0246 = 0.549, kms_s_1207r_0246 = 0.549
   GENE_ASSOCIATION:((Q0080 and Q0085 and Q0130 and YBL099W and YBR039W and YDL004W and YDR298C and YDR322C-A and YDR377W and YJR121W and YKL016C and YLR295C and YML081C-A and YPL078C and YPL271W) or (Q0080 and Q0085 and Q0130 and YBL099W and YBR039W and YDL004W and YDR298C and YDR377W and YJR121W and YKL016C and YLR295C and YML081C-A and YPL078C and YPL271W and YPR020W)) or (YBR127C and YDL185W and YEL027W and YEL051W and YGR020C and YHR026W and YHR039C-A and YKL080W and YLR447C and YMR054W and YOR332W and YPL234C and YPR036W) or (YBR127C and YDL185W and YEL027W and YEL051W and YGR020C and YHR026W and YHR039C-A and YKL080W and YLR447C and YOR270C and YOR332W and YPL234C and YPR036W)
58. ATPase, cytosolic: ATP [intracellular] + water [intracellular] <=> ADP [intracellular] + H+ [extracellular] + phosphate [intracellular]
   modifiers: ADP [intracellular], ATP [intracellular], H+ [extracellular], phosphate [intracellular], water [intracellular]
   rate = function_58(Keq_r_0249, Vmax_r_0249, kmp_s_0400r_0249, kmp_s_0766_br_0249, kmp_s_1207r_0249, kms_s_0446r_0249, kms_s_1434_br_0249, s_0400, s_0446, s_0766_b, s_1207, s_1434_b)
   with Keq_r_0249 = 0.173154, Vmax_r_0249 = 50.4568, kmp_s_0400r_0249 = 1.71907, kmp_s_0766_br_0249 = 0.1, kmp_s_1207r_0249 = 0.549, kms_s_0446r_0249 = 1.09208, kms_s_1434_br_0249 = 0.549
   GENE_ASSOCIATION:((YCR024C-A and YEL017C-A and YGL008C) or (YCR024C-A and YEL017C-A and YPL036W))
59. bicarbonate formation: carbon dioxide [intracellular] + water [intracellular] <=> bicarbonate [intracellular] + H+ [intracellular]
   modifiers: bicarbonate [intracellular], carbon dioxide [intracellular], H+ [intracellular], water [intracellular]
   rate = intracellular * function_59(Keq_r_0251, Vmax_r_0251, intracellular, kmp_s_0458r_0251, kmp_s_0763_br_0251, kms_s_0470r_0251, kms_s_1434_br_0251, s_0458, s_0470, s_0763_b, s_1434_b)
   with Keq_r_0251 = 0.6039, Vmax_r_0251 = 20.097, kmp_s_0458r_0251 = 0.549, kmp_s_0763_br_0251 = 0.549, kms_s_0470r_0251 = 1, kms_s_1434_br_0251 = 0.549
   GENE_ASSOCIATION:
60. C-14 sterol reductase: 4,4-dimethyl-5alpha-cholesta-8,14,24-trien-3beta-ol [intracellular] + H+ [intracellular] + NADPH [intracellular] <=> 14-demethyllanosterol [intracellular] + NADP(+) [intracellular]
   modifiers: 14-demethyllanosterol [intracellular], 4,4-dimethyl-5alpha-cholesta-8,14,24-trien-3beta-ol [intracellular], H+ [intracellular], NADP(+) [intracellular], NADPH [intracellular]
   rate = intracellular * function_60(Keq_r_0258, Vmax_r_0258, intracellular, kmp_s_0124r_0258, kmp_s_1091r_0258, kms_s_0268r_0258, kms_s_0763_br_0258, kms_s_1096r_0258, s_0124, s_0268, s_0763_b, s_1091, s_1096)
   with Keq_r_0258 = 2.00364, Vmax_r_0258 = 0.0458592, kmp_s_0124r_0258 = 0.549, kmp_s_1091r_0258 = 0.549, kms_s_0268r_0258 = 0.549, kms_s_0763_br_0258 = 0.549, kms_s_1096r_0258 = 0.549
   GENE_ASSOCIATION:YNL280C
61. C-3 sterol dehydrogenase: NADP(+) [intracellular] + zymosterol intermediate 1c [intracellular] <=> carbon dioxide [intracellular] + H+ [intracellular] + NADPH [intracellular] + zymosterol intermediate 2 [intracellular]
   modifiers: carbon dioxide [intracellular], H+ [intracellular], NADP(+) [intracellular], NADPH [intracellular], zymosterol intermediate 1c [intracellular], zymosterol intermediate 2 [intracellular]
   rate = intracellular * function_61(Keq_r_0261, Vmax_r_0261, intracellular, kmp_s_0470r_0261, kmp_s_0763_br_0261, kmp_s_1096r_0261, kmp_s_1458r_0261, kms_s_1091r_0261, kms_s_1457r_0261, s_0470, s_0763_b, s_1091, s_1096, s_1457, s_1458)
   with Keq_r_0261 = 0.6039, Vmax_r_0261 = 0.0785835, kmp_s_0470r_0261 = 1, kmp_s_0763_br_0261 = 0.549, kmp_s_1096r_0261 = 0.549, kmp_s_1458r_0261 = 0.549, kms_s_1091r_0261 = 0.549, kms_s_1457r_0261 = 0.549
   GENE_ASSOCIATION:YGL001C
62. C-3 sterol dehydrogenase (4-methylzymosterol): 4beta-methylzymosterol-4alpha-carboxylic acid [intracellular] + NAD(+) [intracellular] <=> 3-dehydro-4-methylzymosterol [intracellular] + carbon dioxide [intracellular] + H+ [intracellular] + NADH [intracellular]
   modifiers: 3-dehydro-4-methylzymosterol [intracellular], 4beta-methylzymosterol-4alpha-carboxylic acid [intracellular], carbon dioxide [intracellular], H+ [intracellular], NAD(+) [intracellular], NADH [intracellular]
   rate = intracellular * function_62(Keq_r_0262, Vmax_r_0262, intracellular, kmp_s_0215r_0262, kmp_s_0470r_0262, kmp_s_0763_br_0262, kmp_s_1087r_0262, kms_s_0303r_0262, kms_s_1082r_0262, s_0215, s_0303, s_0470, s_0763_b, s_1082, s_1087)
   with Keq_r_0262 = 0.0348439, Vmax_r_0262 = 0.0785834, kmp_s_0215r_0262 = 0.549, kmp_s_0470r_0262 = 1, kmp_s_0763_br_0262 = 0.549, kmp_s_1087r_0262 = 0.0867353, kms_s_0303r_0262 = 0.549, kms_s_1082r_0262 = 1.50326
   GENE_ASSOCIATION:YGL001C
63. C-3 sterol keto reductase (4-methylzymosterol): 3-dehydro-4-methylzymosterol [intracellular] + H+ [intracellular] + NADPH [intracellular] <=> 4alpha-methylzymosterol [intracellular] + NADP(+) [intracellular]
   modifiers: 3-dehydro-4-methylzymosterol [intracellular], 4alpha-methylzymosterol [intracellular], H+ [intracellular], NADP(+) [intracellular], NADPH [intracellular]
   rate = intracellular * function_63(Keq_r_0263, Vmax_r_0263, intracellular, kmp_s_0302r_0263, kmp_s_1091r_0263, kms_s_0215r_0263, kms_s_0763_br_0263, kms_s_1096r_0263, s_0215, s_0302, s_0763_b, s_1091, s_1096)
   with Keq_r_0263 = 2.00364, Vmax_r_0263 = 0.0454962, kmp_s_0302r_0263 = 0.549, kmp_s_1091r_0263 = 0.549, kms_s_0215r_0263 = 0.549, kms_s_0763_br_0263 = 0.549, kms_s_1096r_0263 = 0.549
   GENE_ASSOCIATION:YLR100W
64. C-3 sterol keto reductase (zymosterol): H+ [intracellular] + NADPH [intracellular] + zymosterol intermediate 2 [intracellular] <=> NADP(+) [intracellular] + zymosterol [intracellular]
   modifiers: H+ [intracellular], NADP(+) [intracellular], NADPH [intracellular], zymosterol [intracellular], zymosterol intermediate 2 [intracellular]
   rate = intracellular * function_64(Keq_r_0264, Vmax_r_0264, intracellular, kmp_s_1091r_0264, kmp_s_1447r_0264, kms_s_0763_br_0264, kms_s_1096r_0264, kms_s_1458r_0264, s_0763_b, s_1091, s_1096, s_1447, s_1458)
   with Keq_r_0264 = 2.00364, Vmax_r_0264 = 0.0454962, kmp_s_1091r_0264 = 0.549, kmp_s_1447r_0264 = 0.549, kms_s_0763_br_0264 = 0.549, kms_s_1096r_0264 = 0.549, kms_s_1458r_0264 = 0.549
   GENE_ASSOCIATION:YLR100W
65. C-4 methyl sterol oxidase: 4alpha-methylzymosterol [intracellular] + H+ [intracellular] + NADPH [intracellular] + oxygen [intracellular] <=> NADP(+) [intracellular] + water [intracellular] + zymosterol intermediate 1a [intracellular]
   modifiers: 4alpha-methylzymosterol [intracellular], H+ [intracellular], NADP(+) [intracellular], NADPH [intracellular], oxygen [intracellular], water [intracellular], zymosterol intermediate 1a [intracellular]
   rate = intracellular * function_65(Keq_r_0265, Vmax_r_0265, intracellular, kmp_s_1091r_0265, kmp_s_1434_br_0265, kmp_s_1455r_0265, kms_s_0302r_0265, kms_s_0763_br_0265, kms_s_1096r_0265, kms_s_1160r_0265, s_0302, s_0763_b, s_1091, s_1096, s_1160, s_1434_b, s_1455)
   with Keq_r_0265 = 2.00364, Vmax_r_0265 = 0.0951282, kmp_s_1091r_0265 = 0.549, kmp_s_1434_br_0265 = 0.549, kmp_s_1455r_0265 = 0.549, kms_s_0302r_0265 = 0.549, kms_s_0763_br_0265 = 0.549, kms_s_1096r_0265 = 0.549, kms_s_1160r_0265 = 0.549
   GENE_ASSOCIATION:YGR060W
66. C-4 methyl sterol oxidase_2: H+ [intracellular] + NADPH [intracellular] + oxygen [intracellular] + zymosterol intermediate 1a [intracellular] <=> NADP(+) [intracellular] + 2 water [intracellular] + zymosterol intermediate 1b [intracellular]
   modifiers: H+ [intracellular], NADP(+) [intracellular], NADPH [intracellular], oxygen [intracellular], water [intracellular], zymosterol intermediate 1a [intracellular], zymosterol intermediate 1b [intracellular]
   rate = intracellular * function_66(Keq_r_0266, Vmax_r_0266, intracellular, kmp_s_1091r_0266, kmp_s_1434_br_0266, kmp_s_1456r_0266, kms_s_0763_br_0266, kms_s_1096r_0266, kms_s_1160r_0266, kms_s_1455r_0266, s_0763_b, s_1091, s_1096, s_1160, s_1434_b, s_1455, s_1456)
   with Keq_r_0266 = 1.1, Vmax_r_0266 = 0.0951282, kmp_s_1091r_0266 = 0.549, kmp_s_1434_br_0266 = 0.549, kmp_s_1456r_0266 = 0.549, kms_s_0763_br_0266 = 0.549, kms_s_1096r_0266 = 0.549, kms_s_1160r_0266 = 0.549, kms_s_1455r_0266 = 0.549
   GENE_ASSOCIATION:YGR060W
67. C-4 methyl sterol oxidase_3: H+ [intracellular] + NADPH [intracellular] + oxygen [intracellular] + zymosterol intermediate 1b [intracellular] <=> NADP(+) [intracellular] + water [intracellular] + zymosterol intermediate 1c [intracellular]
   modifiers: H+ [intracellular], NADP(+) [intracellular], NADPH [intracellular], oxygen [intracellular], water [intracellular], zymosterol intermediate 1b [intracellular], zymosterol intermediate 1c [intracellular]
   rate = intracellular * function_67(Keq_r_0267, Vmax_r_0267, intracellular, kmp_s_1091r_0267, kmp_s_1434_br_0267, kmp_s_1457r_0267, kms_s_0763_br_0267, kms_s_1096r_0267, kms_s_1160r_0267, kms_s_1456r_0267, s_0763_b, s_1091, s_1096, s_1160, s_1434_b, s_1456, s_1457)
   with Keq_r_0267 = 2.00364, Vmax_r_0267 = 0.0951282, kmp_s_1091r_0267 = 0.549, kmp_s_1434_br_0267 = 0.549, kmp_s_1457r_0267 = 0.549, kms_s_0763_br_0267 = 0.549, kms_s_1096r_0267 = 0.549, kms_s_1160r_0267 = 0.549, kms_s_1456r_0267 = 0.549
   GENE_ASSOCIATION:YGR060W
68. C-4 sterol methyl oxidase (4,4-dimethylzymosterol): 14-demethyllanosterol [intracellular] + 3 H+ [intracellular] + 3 NADPH [intracellular] + 3 oxygen [intracellular] <=> 4beta-methylzymosterol-4alpha-carboxylic acid [intracellular] + 3 NADP(+) [intracellular] + 4 water [intracellular]
   modifiers: 14-demethyllanosterol [intracellular], 4beta-methylzymosterol-4alpha-carboxylic acid [intracellular], H+ [intracellular], NADP(+) [intracellular], NADPH [intracellular], oxygen [intracellular], water [intracellular]
   rate = intracellular * function_68(Keq_r_0268, Vmax_r_0268, intracellular, kmp_s_0303r_0268, kmp_s_1091r_0268, kmp_s_1434_br_0268, kms_s_0124r_0268, kms_s_0763_br_0268, kms_s_1096r_0268, kms_s_1160r_0268, s_0124, s_0303, s_0763_b, s_1091, s_1096, s_1160, s_1434_b)
   with Keq_r_0268 = 3.64962, Vmax_r_0268 = 0.0951282, kmp_s_0303r_0268 = 0.549, kmp_s_1091r_0268 = 0.549, kmp_s_1434_br_0268 = 0.549, kms_s_0124r_0268 = 0.549, kms_s_0763_br_0268 = 0.549, kms_s_1096r_0268 = 0.549, kms_s_1160r_0268 = 0.549
   GENE_ASSOCIATION:YGR060W
69. C-8 sterol isomerase: fecosterol [intracellular] <=> episterol [intracellular]
   modifiers: episterol [intracellular], fecosterol [intracellular]
   rate = intracellular * function_69(Keq_r_0270, Vmax_r_0270, intracellular, kmp_s_0627r_0270, kms_s_0669r_0270, s_0627, s_0669)
   with Keq_r_0270 = 1.1, Vmax_r_0270 = 0.00017589, kmp_s_0627r_0270 = 0.549, kms_s_0669r_0270 = 0.549
   GENE_ASSOCIATION:YMR202W
70. C-s24 sterol reductase: ergosta-5,7,22,24(28)-tetraen-3beta-ol [intracellular] + H+ [intracellular] + NADPH [intracellular] <=> ergosterol [intracellular] + NADP(+) [intracellular]
   modifiers: ergosta-5,7,22,24(28)-tetraen-3beta-ol [intracellular], ergosterol [intracellular], H+ [intracellular], NADP(+) [intracellular], NADPH [intracellular]
   rate = intracellular * function_70(Keq_r_0271, Vmax_r_0271, intracellular, kmp_s_0635r_0271, kmp_s_1091r_0271, kms_s_0632r_0271, kms_s_0763_br_0271, kms_s_1096r_0271, s_0632, s_0635, s_0763_b, s_1091, s_1096)
   with Keq_r_0271 = 2.00364, Vmax_r_0271 = 0.0430762, kmp_s_0635r_0271 = 0.549, kmp_s_1091r_0271 = 0.549, kms_s_0632r_0271 = 0.549, kms_s_0763_br_0271 = 0.549, kms_s_1096r_0271 = 0.549
   GENE_ASSOCIATION:YGL012W
71. carbamoyl-phosphate synthase (glutamine-hydrolysing): 2 ATP [intracellular] + bicarbonate [intracellular] + L-glutamine [intracellular] + water [intracellular] <=> 2 ADP [intracellular] + carbamoyl phosphate [intracellular] + 2 H+ [intracellular] + L-glutamate [intracellular] + phosphate [intracellular]
   modifiers: ADP [intracellular], ATP [intracellular], bicarbonate [intracellular], carbamoyl phosphate [intracellular], H+ [intracellular], L-glutamate [intracellular], L-glutamine [intracellular], phosphate [intracellular], water [intracellular]
   rate = intracellular * function_71(Keq_r_0277, Vmax_r_0277, intracellular, kmp_s_0400r_0277, kmp_s_0469r_0277, kmp_s_0763_br_0277, kmp_s_0899r_0277, kmp_s_1207r_0277, kms_s_0446r_0277, kms_s_0458r_0277, kms_s_0907r_0277, kms_s_1434_br_0277, s_0400, s_0446, s_0458, s_0469, s_0763_b, s_0899, s_0907, s_1207, s_1434_b)
   with Keq_r_0277 = 0.821515, Vmax_r_0277 = 7.44478, kmp_s_0400r_0277 = 1.71907, kmp_s_0469r_0277 = 0.549, kmp_s_0763_br_0277 = 0.549, kmp_s_0899r_0277 = 0.549, kmp_s_1207r_0277 = 0.549, kms_s_0446r_0277 = 1.09208, kms_s_0458r_0277 = 0.549, kms_s_0907r_0277 = 0.549, kms_s_1434_br_0277 = 0.549
   GENE_ASSOCIATION:(YJL130C or (YJR109C and YOR303W))
72. catalase: 2 hydrogen peroxide [intracellular] <=> oxygen [intracellular] + 2 water [intracellular]
   modifiers: hydrogen peroxide [intracellular], oxygen [intracellular], water [intracellular]
   rate = intracellular * function_72(Keq_r_0282, Vmax_r_0282, intracellular, kmp_s_1160r_0282, kmp_s_1434_br_0282, kms_s_0801r_0282, s_0801, s_1160, s_1434_b)
   with Keq_r_0282 = 0.6039, Vmax_r_0282 = 0.187549, kmp_s_1160r_0282 = 0.549, kmp_s_1434_br_0282 = 0.549, kms_s_0801r_0282 = 0.549
   GENE_ASSOCIATION:YGR088W or YDR256C
73. CDP-diacylglycerol synthase: CTP [intracellular] + H+ [intracellular] + phosphatidate [intracellular] <=> CDP-diacylglycerol [intracellular] + diphosphate [intracellular]
   modifiers: CDP-diacylglycerol [intracellular], CTP [intracellular], diphosphate [intracellular], H+ [intracellular], phosphatidate [intracellular]
   rate = intracellular * function_73(Keq_r_0284, Vmax_r_0284, intracellular, kmp_s_0485r_0284, kmp_s_0605r_0284, kms_s_0521r_0284, kms_s_0763_br_0284, kms_s_1215r_0284, s_0485, s_0521, s_0605, s_0763_b, s_1215)
   with Keq_r_0284 = 2.00364, Vmax_r_0284 = 0.0367841, kmp_s_0485r_0284 = 0.549, kmp_s_0605r_0284 = 0.549, kms_s_0521r_0284 = 0.549, kms_s_0763_br_0284 = 0.549, kms_s_1215r_0284 = 0.549
   GENE_ASSOCIATION:YBR029C
74. ceramide-1 hydroxylase (24C): H+ [intracellular] + N-tetracosanylsphinganine [intracellular] + NADPH [intracellular] + oxygen [intracellular] <=> N-(24-hydroxytetracosanyl)sphinganine [intracellular] + NADP(+) [intracellular] + water [intracellular]
   modifiers: H+ [intracellular], N-(24-hydroxytetracosanyl)sphinganine [intracellular], N-tetracosanylsphinganine [intracellular], NADP(+) [intracellular], NADPH [intracellular], oxygen [intracellular], water [intracellular]
   rate = intracellular * function_74(Keq_r_0287, Vmax_r_0287, intracellular, kmp_s_1060r_0287, kmp_s_1091r_0287, kmp_s_1434_br_0287, kms_s_0763_br_0287, kms_s_1080r_0287, kms_s_1096r_0287, kms_s_1160r_0287, s_0763_b, s_1060, s_1080, s_1091, s_1096, s_1160, s_1434_b)
   with Keq_r_0287 = 2.00364, Vmax_r_0287 = 0.00584431, kmp_s_1060r_0287 = 0.549, kmp_s_1091r_0287 = 0.549, kmp_s_1434_br_0287 = 0.549, kms_s_0763_br_0287 = 0.549, kms_s_1080r_0287 = 0.549, kms_s_1096r_0287 = 0.549, kms_s_1160r_0287 = 0.549
   GENE_ASSOCIATION:YMR272C
75. ceramide-1 synthase (24C): sphinganine [intracellular] + tetracosanoyl-CoA [intracellular] <=> coenzyme A [intracellular] + H+ [intracellular] + N-tetracosanylsphinganine [intracellular]
   modifiers: coenzyme A [intracellular], H+ [intracellular], N-tetracosanylsphinganine [intracellular], sphinganine [intracellular], tetracosanoyl-CoA [intracellular]
   rate = intracellular * function_75(Keq_r_0290, Vmax_r_0290, intracellular, kmp_s_0514r_0290, kmp_s_0763_br_0290, kmp_s_1080r_0290, kms_s_1325r_0290, kms_s_1355r_0290, s_0514, s_0763_b, s_1080, s_1325, s_1355)
   with Keq_r_0290 = 0.6039, Vmax_r_0290 = 0.00279509, kmp_s_0514r_0290 = 0.549, kmp_s_0763_br_0290 = 0.549, kmp_s_1080r_0290 = 0.549, kms_s_1325r_0290 = 0.549, kms_s_1355r_0290 = 0.549
   GENE_ASSOCIATION:(YHL003C or YKL008C or YPL087W)
76. cholestenol delta-isomerase, lumped reaction: oxygen [intracellular] + S-adenosyl-L-methionine [intracellular] + zymosterol [intracellular] <=> ergosta-5,7,22,24(28)-tetraen-3beta-ol [intracellular] + H+ [intracellular] + S-adenosyl-L-homocysteine [intracellular] + 2 water [intracellular]
   modifiers: ergosta-5,7,22,24(28)-tetraen-3beta-ol [intracellular], H+ [intracellular], oxygen [intracellular], S-adenosyl-L-homocysteine [intracellular], S-adenosyl-L-methionine [intracellular], water [intracellular], zymosterol [intracellular]
   rate = intracellular * function_76(Keq_r_0298, Vmax_r_0298, intracellular, kmp_s_0632r_0298, kmp_s_0763_br_0298, kmp_s_1290r_0298, kmp_s_1434_br_0298, kms_s_1160r_0298, kms_s_1293r_0298, kms_s_1447r_0298, s_0632, s_0763_b, s_1160, s_1290, s_1293, s_1434_b, s_1447)
   with Keq_r_0298 = 0.331541, Vmax_r_0298 = 0.0918388, kmp_s_0632r_0298 = 0.549, kmp_s_0763_br_0298 = 0.549, kmp_s_1290r_0298 = 0.549, kmp_s_1434_br_0298 = 0.549, kms_s_1160r_0298 = 0.549, kms_s_1293r_0298 = 0.549, kms_s_1447r_0298 = 0.549
   GENE_ASSOCIATION:
77. chorismate mutase: chorismate(2-) [intracellular] <=> prephenate(2-) [intracellular]
   modifiers: chorismate(2-) [intracellular], prephenate(2-) [intracellular]
   rate = intracellular * function_77(Keq_r_0304, Vmax_r_0304, intracellular, kmp_s_1258r_0304, kms_s_0500r_0304, s_0500, s_1258)
   with Keq_r_0304 = 1.1, Vmax_r_0304 = 0.3861, kmp_s_1258r_0304 = 0.549, kms_s_0500r_0304 = 0.549
   GENE_ASSOCIATION:YPR060C
78. chorismate synthase: 5-O-(1-carboxyvinyl)-3-phosphoshikimic acid [intracellular] <=> chorismate(2-) [intracellular] + phosphate [intracellular]
   modifiers: 5-O-(1-carboxyvinyl)-3-phosphoshikimic acid [intracellular], chorismate(2-) [intracellular], phosphate [intracellular]
   rate = intracellular * function_78(Keq_r_0306, Vmax_r_0306, intracellular, kmp_s_0500r_0306, kmp_s_1207r_0306, kms_s_0330r_0306, s_0330, s_0500, s_1207)
   with Keq_r_0306 = 0.6039, Vmax_r_0306 = 0.731496, kmp_s_0500r_0306 = 0.549, kmp_s_1207r_0306 = 0.549, kms_s_0330r_0306 = 0.549
   GENE_ASSOCIATION:YGL148W
79. cis-aconitate(3-) to isocitrate: cis-aconitate(3-) [intracellular] + water [intracellular] <=> isocitrate(3-) [intracellular]
   modifiers: cis-aconitate(3-) [intracellular], isocitrate(3-) [intracellular], water [intracellular]
   rate = intracellular * function_79(Keq_r_0307, Vmax_r_0307, intracellular, kmp_s_0847r_0307, kms_s_0501r_0307, kms_s_1434_br_0307, s_0501, s_0847, s_1434_b)
   with Keq_r_0307 = 2.00364, Vmax_r_0307 = 4.40553, kmp_s_0847r_0307 = 0.549, kms_s_0501r_0307 = 0.549, kms_s_1434_br_0307 = 0.549
   GENE_ASSOCIATION:YLR304C
80. citrate synthase: acetyl-CoA [intracellular] + oxaloacetate(2-) [intracellular] + water [intracellular] <=> citrate(3-) [intracellular] + coenzyme A [intracellular] + H+ [intracellular]
   modifiers: acetyl-CoA [intracellular], citrate(3-) [intracellular], coenzyme A [intracellular], H+ [intracellular], oxaloacetate(2-) [intracellular], water [intracellular]
   rate = intracellular * function_80(Keq_r_0328, Vmax_r_0328, intracellular, kmp_s_0507r_0328, kmp_s_0514r_0328, kmp_s_0763_br_0328, kms_s_0380r_0328, kms_s_1156r_0328, kms_s_1434_br_0328, s_0380, s_0507, s_0514, s_0763_b, s_1156, s_1434_b)
   with Keq_r_0328 = 1.1, Vmax_r_0328 = 13.2165, kmp_s_0507r_0328 = 0.549, kmp_s_0514r_0328 = 0.549, kmp_s_0763_br_0328 = 0.549, kms_s_0380r_0328 = 0.549, kms_s_1156r_0328 = 0.549, kms_s_1434_br_0328 = 0.549
   GENE_ASSOCIATION:(YNR001C or YPR001W) or YCR005C

This is Stanford2013 - Kinetic model of yeast metabolic network (regulation) (BioModels BIOMD0000000497).

Organism: Saccharomyces cerevisiae
Publication: PMID 24324546
Annotated as: GO:0008152, GO:1901576

Stanford2013 - Kinetic model of yeast metabolic network (standard)
Large-scale model construction based on a logical layering of data such as reaction fluxes, metabolite concentrations, and kinetic constants. This model is built with regulatory information.
This model is described in the article:
Systematic construction of kinetic models from genome-scale metabolic networks.
Stanford NJ, Lubitz T, Smallbone K, Klipp E, Mendes P, Liebermeister W.
PLoS ONE 2013; 8(11): e79195
Abstract:
The quantitative effects of environmental and genetic perturbations on metabolism can be studied in silico using kinetic models. We present a strategy for large-scale model construction based on a logical layering of data such as reaction fluxes, metabolite concentrations, and kinetic constants. The resulting models contain realistic standard rate laws and plausible parameters, adhere to the laws of thermodynamics, and reproduce a predefined steady state. These features have not been simultaneously achieved by previous workflows. We demonstrate the advantages and limitations of the workflow by translating the yeast consensus metabolic network into a kinetic model. Despite crudely selected data, the model shows realistic control behaviour, a stable dynamic, and realistic response to perturbations in extracellular glucose concentrations. The paper concludes by outlining how new data can continuously be fed into the workflow and how iterative model building can assist in directing experiments. (part 3 of 14)